# LAMTOR2
Organism: Homo sapiens
Identifier: Q9Y2Q5
Protein name: Ragulator complex protein LAMTOR2

Regulation collected from pathway and interaction resources:
- Binding partners, no direction known: BORCS6 [HINT, HuRI, IntAct; PMID 33961781, 32296183]; LAMTOR1 [HINT, IntAct; PMID 20381137, 22980980, 25561175, 25567906, 28935770, 29107538, 29123114, 29158492, 29285400, 31601708, 31672913, 31704029, 32868926, 33961781, 35271311, 35338845, 36103527, 36697823, 37398436]; LAMTOR3 [BioGRID, HINT, HPRD, HuRI, IntAct, Lit-BM-17; PMID 15016825, 20655927, 11266467, 18479705, 20381137, 22980980, 25561175, 28935770, 29107538, 29123114, 29158492, 29285400, 31601708, 31672913, 31704029, 32868926, 33961781, 35271311, 35338845, 36103527, 36697823, 37398436, 21516116, 21988832, 25416956, 32296183]; RPTOR [HINT, Lit-BM-17; PMID 36697823, 20381137, 22980980]; SLC38A9 [HINT, IntAct; PMID 25561175, 25567906, 33961781]

Intercellular roles and location: intracellular